Lactic Acid (part 2 of 3)
Homo sapiens, Comparative Toxicogenomics Database, MeSH D019344

- MIR890, MIR892C, MIR98, MKLN1-AS, MKRN1, MLEC, MLLT1, MLLT10, MMD, MMP14, MMP3, MNT, MPC2, MPP1, MSL1, MSL2, MSMO1, MT1A, MT1E, MT1G, MT1H, MTOR-AS1, MTPAP, MTRNR2L2, MTURN, MVD, MX1, MYC, MYCBP2, MYCBP2-AS1, MYH9, MYL6B, MYL9, MYLIP, N4BP2L2-IT2, NACA, NAIF1, NAIP, NAMPT, NAP1L5, NBPF14, NBPF8, NBPF9, NBR2, NCOA7, NDST1-AS1, NDUFAF8, NEAT1, NECTIN1, NECTIN4, NEDD4L, NEFM, NENF, NFATC2IP, NFE2L1, NFIB, NFKBIE, NFKBIZ, NFYC, NGF, NIBAN2, NINJ1, NKTR, NMB, NME7, NOCT, NOPCHAP1, NOTCH2, NOTCH2NLA, NOTCH2NLB, NPIPA1, NPIPB3, NPIPB4, NPPC, NR4A1, NR4A2, NTRK1, NUS1, NUTM2A-AS1, NUTM2B-AS1, NXT1, OAS1, OAS2, OAS3, ODC1, OGN, OIP5-AS1, OR11H1, OR1L4, OR2G2, OR2K2, OR4C45, OR52B6, OR52E6, OR56B1, OR5E1P, OR5P2, OR5P3, OR7E156P, OR8H2, ORM1, OTUD1, OVOL1-AS1, P2RX3, PA2G4, PABPC4, PAIP2B, PAQR6, PARD6G, PARD6G-AS1, PATL1, PBX2P1, PBX3, PCDH7, PCGF1, PCID2, PCP4L1, PCSK6-AS1, PDIA3, PDIA4, PDP1, PER1, PEX26, PF4, PFDN2, PHF1, PHLDA1, PHLDB2, PHRF1, PIGA, PILRB, PIP4P1, PIP5K1A, PITX1-AS1, PJA2, PLA2G3, PLA2G4F, PLAU, PLAUR, PLCH2, PLD6, PLEKHM1, PLLP, PMAIP1, PMP2, POLA2, POLR1F, POLR1HASP, POLR2A, POMZP3 (PMID 30851411)
- POTEI, POU5F1P4, PPIEL, PPIL4, PPIP5K1, PPP1R14C, PPP1R15A, PPP1R18, PPP1R3E, PPP1R9B, PPP3CC, PPP3R1, PPRC1, PPTC7, PRG2, PRICKLE2-AS3, PRKX, PRKX-AS1, PRKY, PROX1, PRPF3, PRPF38B, PRPF39, PRRC2B, PRSS48, PSAT1, PSMD6-AS2, PTGFRN, PTGS2, PTMA, PTMS, PTP4A1, PVRIG, PVT1, QPRT, RAB33B, RABGEF1, RABGEF1P1, RAD51AP2, RAD54L2, RADX, RALA, RALGDS, RANGAP1, RAP1B, RAP2B, RASD1, RASSF3, RBM12B-AS1, RBM15, RBM5-AS1, RBP1, RBP2, RBP5, RCAN3, RDUR, REG1CP, REST, REX1BD, RGMB-AS1, RGS2-AS1, RHO, RHOB, RHOV, RIMKLB, RIOK3, RN7SK, RNASE2, RND3, RNF149, RNF152, RNF19B, RNF38, RNU11, RNU4ATAC, RNU5B-1, RNU5E-1, RNU5F-1, RNU6ATAC, RNVU1-15, RNVU1-3, RNVU1-4, RORA-AS1, RPF2, RPL13AP20, RPL13AP6, RPL14, RPL21P28, RPL21P44, RPL23A, RPL28, RPL29P2, RPL30, RPL32, RPL4, RPL41, RPLP1, RPLP2, RPS2, RPS27A, RPS27L, RPS28, RPS6, RRAGC, RREB1, RRM2B, RRP7BP, RSAD2, RSKR, RSL1D1, RSRP1, RXRA, RYBP, SAA1, SANBR, SAT1, SC5D, SCARNA10, SCARNA17, SCARNA2, SCARNA3, SCARNA7, SCARNA8, SCARNA9, SCARNA9L, SCCPDH, SCEL-AS1, SCGB2B3P, SCGB3A2, SCML1, SDC4, SDCBP, SDF2L1, SEC31A, SEPTIN14P20, SETDB2, SF3B6, SFPQ, SGK1, SGMS2, SH3BGRL, SH3BP2, SH3GLB1, SH3RF1, SIAE, SIAH1, SIK1, SINHCAF, SLC19A2, SLC1A6 (PMID 30851411)
- SLC20A1, SLC25A25, SLC25A27, SLC25A3, SLC25A36, SLC25A48-AS1, SLC38A10, SLC71A1, SLC71A3P, SLC7A5P2, SLC7A8, SLC9C1, SLED1, SMAD2, SMAD3, SMG1, SMG1P7, SMG6, SMIM2-AS1, SMNDC1, SNAI1, SNAI2, SNAR-G1, SNCA, SNHG1, SNHG14, SNHG16, SNHG6, SNORA10, SNORA12, SNORA13, SNORA14B, SNORA16B, SNORA21, SNORA31, SNORA37, SNORA38, SNORA3B, SNORA46, SNORA50A, SNORA57, SNORA5A, SNORA66, SNORA70C, SNORA70G, SNORA71A, SNORA71B, SNORA72, SNORA79, SNORA7B, SNORA80E, SNORA84, SNORD100, SNORD101, SNORD103A, SNORD103C, SNORD104, SNORD11, SNORD114-22, SNORD116-11, SNORD116-15, SNORD117, SNORD12, SNORD124, SNORD127, SNORD12B, SNORD12C, SNORD13P1, SNORD13P2, SNORD13P3, SNORD14A, SNORD14E, SNORD16, SNORD17, SNORD18A, SNORD1A, SNORD32B, SNORD35B, SNORD3B-1, SNORD3C, SNORD42A, SNORD4B, SNORD51, SNORD53, SNORD56B, SNORD58A, SNORD58C, SNORD59A, SNORD59B, SNORD62A, SNORD63, SNORD66, SNORD69, SNORD71, SNORD82, SNORD83A, SNORD92, SNORD99, SNRPN, SOCS1, SOCS3, SOD2, SOD2-OT1, SOX4, SOX9, SPACA6, SPART, SPCS2, SPDYE1, SPDYE14, SPDYE18, SPDYE2, SPDYE3, SPDYE5, SPDYE7P, SPIN2A, SPOPL, SPRED2, SPSB1, SPTAN1, SQSTM1, SRCAP, SRD5A3, SREBF2, SRF, SRGAP2-AS1, SRRM2, SRSF1, SRSF10, STAG3L2, STARD4, STAT2, STK17B, STRN4, SUCLA2-AS1, SUMO1P3, SUMO4, SVBP, SYNGR2, SYNJ2-IT1, TAC4, TAF9B, TAS2R3, TAS2R4, TBX3, TC2N, TCEAL1, TCF20, TCF7L2, TCN2 (PMID 30851411)
- TDRP, TEF, TES, TESK1, TET2-AS1, TET3, TFAP2A-AS1, TGFA-IT1, TGFBR3, THBD, THBS2, THRA, TICAM1, TKT, TLCD3B, TLR10, TM4SF1, TM4SF19-AS1, TMCC3, TMEM116, TMEM135, TMEM14EP, TMEM183BP, TMEM230, TMEM238, TMEM263, CDC50B, TMEM51-AS2, TMEM97, TNFAIP3, CNOT12, TNNI2, TOB2, TOB2P1, TOMM40, TP53AIP1, TP53RK, TP63, TPGS2, TPM1, TPT1, TRDV3, TRIB1, TRIB3, TRIM14, TSPYL1, TSTD3P, TTC22, TUBB, TXLNB, TXNIP, UAP1, UBR4, UBTD1, ULBP1, UPK3B, USP17L15, USP18, USP49, USPL1, UVRAG, VAMP5, VANGL2, VCPKMT, VEGFA, VEZT, VPS13D, VPS18, VWC2L-IT1, WASH5P, WDR43, WEE1, WHAMMP2, WHRN, XPR1, YBX3, YWHAG, YWHAH, ZBTB10, ZBTB11, ZBTB18, ZBTB20-AS4, ZC3H12A, ZCCHC2, ZDHHC18, ZFP36L1, ZFP36L2, ZFP57, ZFYVE26, ZHX2, ZNF219, ZNF250, ZNF267, ZNF385A, ZNF449, ZNF460, ZNF493, ZNF500, ZNF516, ZNF543, ZNF551, ZNF552, ZNF57, ZNF587B, ZNF600, ZNF701, ZNF703, ZNF746, ZNF785, ZNF891, ZNRF2P1, ZXDC (PMID 30851411)
- AKR1B1, AKR1B10, AKR1C1, AKR1C3, FECH, FTL, G6PD, GCLC, GCLM, GSR, HMOX1, MAFG, ME1, NQO1, PGD, PTGR1, SRXN1, TXNRD1 (PMID 20566472)
- ARHGAP5, MIR744 (PMID 30423314)
- HSPA6, HSPH1 (PMID 23999411)

Lactic Acid affects the expression of mRNA:
- ABRACL, ANG, AOPEP, APRT, AREG, ATP5F1EP2, AZGP1P1, BGN, C2CD2, CARD18, CASC21, CASP3, CCDC167, CDKN2D, CKS2, CLEC2A, CLK1, CSGALNACT2, CSNK2A3, CYB5A, CYP2S1, DNAJB9, DUSP5, DYNLT3, EIF1B, ESD, MIMS1, FBXL12, FDX1, FOXN1, FUOM, GLIDR, GPR21, GPRC5A, H1-2, H1-3, H2AC21, H2AC25, H2BC11, H2BC4, H3-5, H3C1, HERPUD1, HIGD2A, IFITM4P, IL1A, IL22RA2, IL6R, ING2, IPMK, ISOC1, JMJD6, KRT10-AS1, LDAF1, LEP, LINC00520, LINC01002, LINC01372, LINC02004, LYSET, MEX3C, MMP1, MRPL44, MT1X, MYADM, NF1P2, NFIL3, NHLRC2, NUPR1, OSER1, OSGIN2, PGAM2, PHLDA3, PLEKHB2, POLR1D, PPIF, PSMB10, PSMD3, PTGS2, RAB8B, RAET1L, RASA4, REEP6, RNF114, RP2, RPL22L1, RPS15A, RRAGD, SBDSP1, SCARNA5, SERPINE1, SERPINF1, SKA2, SLC25A16, SLC2A3, SNAPC1, SNHG18, SNHG19, SNHG32, SNHG5, SNHG8, SNORA22, SNORA28, SNORA33, SNORA68, SNORD52, SPIN4, SPMAP1, SPTBN2, TAF1D, THAP1, TMEM14A, TMEM167B, TP53TG1, TYR, UBTD2, USP12, WSB1, ZBED5-AS1, ZBTB2, NOAZFP, ZNF430, ZXDB (PMID 30851411)

Lactic Acid results in increased expression of protein:
- CCND1, CCNE1, MMP2, MMP9, PKM (PMID 36336208)
- CD274, GPX4, HIF1A (PMID 37611839)

Lactic Acid results in decreased expression of protein:
- CCL4 (PMID 18353026)
- SEMA3A (PMID 37611839)

Lactic Acid results in increased secretion of protein:
- IL1A (PMID 23999410)

Interactions in context:
- A2M protein modified form results in increased secretion of Lactic Acid (PMID 25720493)
- HSPA5 protein affects the reaction [A2M protein modified form results in increased secretion of Lactic Acid] (PMID 25720493)
- [APOE protein alternative form affects the susceptibility to Cadmium] which results in decreased abundance of Lactic Acid (PMID 34912029)
- APP protein mutant form results in decreased abundance of Lactic Acid (PMID 39172838)
- PF-06840003 inhibits the reaction [APP protein mutant form results in decreased abundance of Lactic Acid] (PMID 39172838)
- AQP9 protein results in increased uptake of Lactic Acid (PMID 28798983)
- arsenite inhibits the reaction [AQP9 protein results in increased uptake of Lactic Acid] (PMID 28798983)
- Carbonyl Cyanide p-Trifluoromethoxyphenylhydrazone inhibits the reaction [AQP9 protein results in increased uptake of Lactic Acid] (PMID 28798983)
- Nigericin inhibits the reaction [AQP9 protein results in increased uptake of Lactic Acid] (PMID 28798983)
- Phloretin inhibits the reaction [AQP9 protein results in increased uptake of Lactic Acid] (PMID 28798983)
- CBS protein affects the secretion of Lactic Acid (PMID 33180827)
- Lactic Acid promotes the reaction [lipopolysaccharide, E coli O55-B5 results in increased secretion of CCL2 protein] (PMID 36416909)
- Lactic Acid promotes the reaction [lipopolysaccharide, E coli O55-B5 results in increased secretion of CCL3 protein] (PMID 36416909)
- 3-methyladenine inhibits the reaction [[Lactic Acid co-treated with [Cadmium Chloride results in increased abundance of Cadmium]] results in increased expression of CCND1 protein] (PMID 36336208)
- [Lactic Acid co-treated with [Cadmium Chloride results in increased abundance of Cadmium]] results in increased expression of CCND1 protein (PMID 36336208)
- [Lactic Acid promotes the reaction [Cadmium Chloride results in increased abundance of Cadmium]] which results in increased expression of CCND1 protein (PMID 36336208)
- PKM protein affects the reaction [[Lactic Acid promotes the reaction [Cadmium Chloride results in increased abundance of Cadmium]] which results in increased expression of CCND1 protein] (PMID 36336208)
- 3-methyladenine inhibits the reaction [Lactic Acid promotes the reaction [[Cadmium Chloride results in increased abundance of Cadmium] which results in increased expression of CCNE1 protein]] (PMID 36336208)
- Lactic Acid promotes the reaction [[Cadmium Chloride results in increased abundance of Cadmium] which results in increased expression of CCNE1 protein] (PMID 36336208)
- PKM protein affects the reaction [Lactic Acid promotes the reaction [[Cadmium Chloride results in increased abundance of Cadmium] which results in increased expression of CCNE1 protein]] (PMID 36336208)
- evodiamine inhibits the reaction [Lactic Acid results in increased expression of CD274 mRNA] (PMID 37611839)
- evodiamine inhibits the reaction [Lactic Acid results in increased expression of CD274 protein] (PMID 37611839)
- SLC16A3 protein affects the reaction [Lactic Acid results in increased expression of CD274 protein] (PMID 37611839)
- Lactic Acid inhibits the reaction [Dinitrochlorobenzene results in increased expression of CD86 protein] (PMID 29743441)
- Lactic Acid inhibits the reaction [imidazolidinyl urea results in increased expression of CD86 protein] (PMID 29743441)
- CTSLP8 protein results in increased chemical synthesis of Lactic Acid (PMID 34510316)
- Deoxyglucose inhibits the reaction [CTSLP8 protein results in increased chemical synthesis of Lactic Acid] (PMID 34510316)
- Lactic Acid promotes the reaction [lipopolysaccharide, E coli O55-B5 results in increased secretion of CXCL8 protein] (PMID 36416909)
- DEK protein results in increased chemical synthesis of and results in increased secretion of Lactic Acid (PMID 28558019)
- [[FAM66C mRNA binds to and results in decreased expression of MIR23 mRNA] which results in increased expression of KCND2 protein] which results in increased secretion of Lactic Acid (PMID 34418280)
- FAM66C mRNA results in increased secretion of Lactic Acid (PMID 34418280)
- Deoxyglucose inhibits the reaction [G3BP1 protein results in increased abundance of Lactic Acid] (PMID 35945655)
- G3BP1 protein results in increased abundance of Lactic Acid (PMID 35945655)
- YWHAZ protein affects the reaction [G3BP1 protein results in increased abundance of Lactic Acid] (PMID 35945655)
- evodiamine inhibits the reaction [Lactic Acid results in increased expression of GPX4 protein] (PMID 37611839)
- evodiamine inhibits the reaction [Lactic Acid results in increased expression of HIF1A protein] (PMID 37611839)
- SLC16A3 protein affects the reaction [Lactic Acid results in increased expression of HIF1A protein] (PMID 37611839)
- [Lactic Acid co-treated with Deoxyglucose] inhibits the reaction [[Cadmium Chloride results in increased abundance of Cadmium] which results in increased expression of HK2 protein] (PMID 36336208)
- Lactic Acid inhibits the reaction [Dinitrochlorobenzene results in increased expression of ICAM1 protein] (PMID 29743441)
- Lactic Acid inhibits the reaction [imidazolidinyl urea results in increased expression of ICAM1 protein] (PMID 29743441)
- INS protein results in increased secretion of Lactic Acid (PMID 25720493)
- KCND2 protein results in increased secretion of Lactic Acid (PMID 34418280)
- [[MIR23B mRNA binds to KCND2 3' UTR] which results in decreased expression of KCND2 protein] which results in decreased secretion of Lactic Acid (PMID 34418280, 34418280)
- MAPT protein mutant form results in decreased abundance of Lactic Acid (PMID 39172838)
- PF-06840003 inhibits the reaction [MAPT protein mutant form results in decreased abundance of Lactic Acid] (PMID 39172838)
- MIR23B mRNA results in decreased secretion of Lactic Acid (PMID 34418280)
- 3-methyladenine inhibits the reaction [Lactic Acid promotes the reaction [[Cadmium Chloride results in increased abundance of Cadmium] which results in increased expression of MMP2 protein]] (PMID 36336208)
- Lactic Acid promotes the reaction [[Cadmium Chloride results in increased abundance of Cadmium] which results in increased expression of MMP2 protein] (PMID 36336208)
- PKM protein affects the reaction [Lactic Acid promotes the reaction [[Cadmium Chloride results in increased abundance of Cadmium] which results in increased expression of MMP2 protein]] (PMID 36336208)
- 3-methyladenine inhibits the reaction [Lactic Acid promotes the reaction [[Cadmium Chloride results in increased abundance of Cadmium] which results in increased expression of MMP9 protein]] (PMID 36336208)
- Lactic Acid promotes the reaction [[Cadmium Chloride results in increased abundance of Cadmium] which results in increased expression of MMP9 protein] (PMID 36336208)
- PKM protein affects the reaction [Lactic Acid promotes the reaction [[Cadmium Chloride results in increased abundance of Cadmium] which results in increased expression of MMP9 protein]] (PMID 36336208)
- NOS3 protein affects the transport of Lactic Acid (PMID 16032374)
- NR1I3 mRNA results in decreased chemical synthesis of Lactic Acid (PMID 32428594)
- Lactic Acid promotes the reaction [[Cadmium Chloride results in increased abundance of Cadmium] which results in increased expression of PKM protein] (PMID 36336208)
- PKM protein results in increased abundance of Lactic Acid (PMID 22574221)
- evodiamine inhibits the reaction [Lactic Acid results in decreased expression of SEMA3A mRNA] (PMID 37611839)
- evodiamine inhibits the reaction [Lactic Acid results in decreased expression of SEMA3A protein] (PMID 37611839)
- SLC16A3 protein affects the reaction [Lactic Acid results in decreased expression of SEMA3A protein] (PMID 37611839)
- 2,4-Dinitrophenol inhibits the reaction [SLC16A1 protein results in increased uptake of Lactic Acid] (PMID 15804185)
- 4-Chloromercuribenzenesulfonate inhibits the reaction [SLC16A1 protein results in increased uptake of Lactic Acid] (PMID 15804185)
- Benzoic Acid inhibits the reaction [SLC16A1 protein results in increased uptake of Lactic Acid] (PMID 15804185)
- Dithiothreitol inhibits the reaction [SLC16A1 protein results in increased uptake of Lactic Acid] (PMID 15804185)
- Ethylmaleimide inhibits the reaction [SLC16A1 protein results in increased uptake of Lactic Acid] (PMID 15804185)
- kaempferol inhibits the reaction [SLC16A1 protein results in increased uptake of Lactic Acid] (PMID 25719685)
- Lactic Acid binds to and results in increased stability of and affects the activity of SLC16A1 protein (PMID 29851333)
- [Lactic Acid co-treated with Deoxyglucose] promotes the reaction [[Cadmium Chloride results in increased abundance of Cadmium] which results in increased expression of SLC16A1 protein] (PMID 36336208)
- Lactic Acid inhibits the reaction [SLC16A1 protein results in increased uptake of Butyrates] (PMID 19023563)
- Ouabain inhibits the reaction [SLC16A1 protein results in increased uptake of Lactic Acid] (PMID 15804185)
- p-Chloromercuribenzoic Acid inhibits the reaction [SLC16A1 protein results in increased uptake of Lactic Acid] (PMID 15804185)
- Protons promotes the reaction [SLC16A1 protein results in increased uptake of Lactic Acid] (PMID 15804185)
- Pyruvic Acid inhibits the reaction [SLC16A1 protein results in increased uptake of Lactic Acid] (PMID 15804185)
- Salicylic Acid inhibits the reaction [SLC16A1 protein results in increased uptake of Lactic Acid] (PMID 15804185)
- SLC16A1 protein results in increased uptake of Lactic Acid (PMID 15804185, 25719685)
- Sodium Azide inhibits the reaction [SLC16A1 protein results in increased uptake of Lactic Acid] (PMID 15804185)
- SLC5A8 protein results in increased transport of [Lactic Acid co-treated with Sodium] (PMID 15090606)
- Lactic Acid promotes the reaction [lipopolysaccharide, E coli O55-B5 results in increased secretion of TNF protein] (PMID 36416909)

Effects on cell and tissue processes:
- [Ribavirin affects carboxylic acid metabolic process] which results in decreased abundance of Lactic Acid, in Lung, Cell Line, Tumor (PMID 36529159)
- Lactic Acid results in increased cell migration, in Cervix Uteri, Cell Line, Tumor (PMID 30423314)
- evodiamine inhibits the reaction [[Lactic Acid affects cellular iron ion homeostasis] which results in decreased abundance of Iron], in Prostate, Cell Line, Tumor (PMID 37611839)
- Lactic Acid affects cellular iron ion homeostasis, in Prostate, Cell Line, Tumor (PMID 37611839)
- [Lactic Acid affects cellular iron ion homeostasis] which results in decreased abundance of Iron, in Prostate, Cell Line, Tumor (PMID 37611839)
- 4,6-dimorpholino-N-(4-nitrophenyl)-1,3,5-triazin-2-amine promotes the reaction [[sodium arsenite affects cellular metabolic process] which results in increased abundance of Lactic Acid], in Ureter, Epithelial Cells, Cell Line, Transformed (PMID 38977090)
- HIF1A protein affects the reaction [[sodium arsenite affects cellular metabolic process] which results in increased abundance of Lactic Acid], in Ureter, Epithelial Cells, Cell Line, Transformed (PMID 38977090)
- [Lactic Acid co-treated with [Cadmium Chloride results in increased abundance of Cadmium]] results in increased cellular metabolic process, in A549 Cells (PMID 36336208)
- Lactic Acid results in increased cellular metabolic process, in A549 Cells (PMID 36336208)
- [Pyruvaldehyde affects cellular metabolic process] which results in decreased abundance of Lactic Acid, in Neural Stem Cells, Cell Line, Tumor (PMID 35985417)
- roxadustat promotes the reaction [[sodium arsenite affects cellular metabolic process] which results in increased abundance of Lactic Acid], in Ureter, Epithelial Cells, Cell Line, Transformed (PMID 38977090)
- Sirolimus inhibits the reaction [[sodium arsenite affects cellular metabolic process] which results in increased abundance of Lactic Acid], in Ureter, Epithelial Cells, Cell Line, Transformed (PMID 38977090)
- [sodium arsenite affects cellular metabolic process] which results in increased abundance of Lactic Acid, in Ureter, Epithelial Cells, Cell Line, Transformed (PMID 38977090)
- [[Vehicle Emissions results in increased abundance of Air Pollutants] which affects cellular metabolic process] which affects the abundance of Lactic Acid, in Lung (PMID 37141245)
- Deferoxamine inhibits the reaction [myricetin inhibits the reaction [[Formaldehyde results in decreased cellular respiration] which results in increased abundance of Lactic Acid]], in A549 Cells, Mitochondria (PMID 36116563)
- Deferoxamine inhibits the reaction [myricetin inhibits the reaction [[Formaldehyde results in decreased cellular respiration] which results in increased abundance of Lactic Acid]], in Ovary, Cell Line, Tumor, Mitochondria (PMID 36116563)
- [Formaldehyde results in decreased cellular respiration] which results in increased abundance of Lactic Acid, in A549 Cells, Mitochondria (PMID 36116563)
- [Formaldehyde results in decreased cellular respiration] which results in increased abundance of Lactic Acid, in Ovary, Cell Line, Tumor, Mitochondria (PMID 36116563)
- myricetin inhibits the reaction [[Formaldehyde results in decreased cellular respiration] which results in increased abundance of Lactic Acid], in A549 Cells, Mitochondria (PMID 36116563)
- myricetin inhibits the reaction [[Formaldehyde results in decreased cellular respiration] which results in increased abundance of Lactic Acid], in Ovary, Cell Line, Tumor, Mitochondria (PMID 36116563)
- [Acetaminophen affects glucose metabolic process] which results in increased abundance of Lactic Acid, in Hep G2 Cells (PMID 30552463)
- 2-(2-amino-3-methoxyphenyl)-4H-1-benzopyran-4-one inhibits the reaction [[DDT affects glycolytic process] which results in increased abundance of Lactic Acid], in HCT116 Cells (PMID 31724279)
- 2-(2-amino-3-methoxyphenyl)-4H-1-benzopyran-4-one inhibits the reaction [[DDT affects glycolytic process] which results in increased abundance of Lactic Acid], in Colon, Cell Line, Tumor (PMID 31724279)
- Acetylcysteine inhibits the reaction [[DDT affects glycolytic process] which results in increased abundance of Lactic Acid], in HCT116 Cells (PMID 31724279)
- Acetylcysteine inhibits the reaction [[DDT affects glycolytic process] which results in increased abundance of Lactic Acid], in Colon, Cell Line, Tumor (PMID 31724279)
- [arsenite results in increased glycolytic process] which results in increased transport of Lactic Acid, in Mammary Glands, Human, Epithelial Cells, Cell Line, Transformed, Extracellular Fluid (PMID 38485781)
- [bromopyruvate results in decreased glycolytic process] which results in decreased secretion of Lactic Acid, in Lung, Cell Line, Tumor (PMID 25086087)
- [DDT affects glycolytic process] which results in increased abundance of Lactic Acid, in HCT116 Cells (PMID 31724279)
- [DDT affects glycolytic process] which results in increased abundance of Lactic Acid, in Colon, Cell Line, Tumor (PMID 31724279)
- [Fluorides results in decreased glycolytic process] which results in decreased secretion of Lactic Acid, in Lung, Cell Line, Tumor (PMID 25086087)
